Dusp18 (MGI:MGI:1922469)
Organism: Mus musculus
Type: Gene Ontology causal activity model

Annotated activities:
- Dusp18 acts causally upstream of or within protein localization to mitochondrion [sequence similarity: PMID 18385140]
- Dusp18 acts causally upstream of or within protein targeting to membrane [sequence similarity: PMID 18385140]
- Dusp18 acts causally upstream of or within response to antibiotic [sequence similarity: PMID 18385140]
- Dusp18 acts causally upstream of or within protein localization to organelle [sequence similarity: PMID 18385140]
- Dusp18 has phosphatase activity [sequence similarity: PMID 18385140]
Other statements:
- Dusp18 (located in cytoplasm) [sequence similarity: PMID 18385140]
- Dusp18 (located in extrinsic component of mitochondrial inner membrane) [sequence similarity: PMID 18385140]
- Dusp18 (located in mitochondrial inner membrane) [sequence similarity: PMID 18385140]
- Dusp18 (located in mitochondrial intermembrane space) [sequence similarity: PMID 18385140]
- Dusp18 (located in mitochondrion) [sequence similarity: PMID 18385140]